Caption: This figure illustrates the protective effects of natural compounds and antioxidants on fibroblast function and mitochondrial integrity in periodontal therapy. Polyphenols like resveratrol, quercetin, curcumin, and EGCG activate the Nrf2 pathway, enhance mitochondrial function, and reduce oxidative stress. Coenzyme Q10 and vitamins C and E support antioxidant defenses and inhibit MAPKs. Hyaluronic acid preserves ECM integrity and hydration. Together, these agents modulate inflammatory signaling pathways, reduce pro-inflammatory cytokines, and help maintain fibroblast viability and tissue regeneration. Created with Biorender.com
Paper: Challenges of Ozone Therapy in Periodontal Regeneration: A Narrative Review and Possible Therapeutic Improvements. Nada Tawfig Hashim, et al. Curr Issues Mol Biol. 2025 Oct;47(10). PMC12564540, F8
Pathway figure: This figure illustrates the protective effects of natural compounds and antioxidants on fibroblast function and mitochondrial integrity in periodontal therapy
